Relations of Homo sapiens HLX-AS1 in Comparative Toxicogenomics Database, through Pathway Commons

HLX-AS1 is affected by O-methyleugenol [PMID 32234424]; benzo[a]pyrene [PMID 32234424]; triclosan [PMID 30510588].